Olfr290 (MGI:MGI:3030124)
GO-CAM causal activity model. Organism: Mus musculus.

Annotated activities:
- Or5ae1 acts causally upstream of or within G protein-coupled receptor signaling pathway [sequence alignment: PMID 14611657]
- Or5ae1 acts causally upstream of or within sensory perception of smell [sequence alignment: PMID 14611657]
- Or5ae1 has olfactory receptor activity [sequence alignment: PMID 14611657]
Other statements:
- Or5ae1 (located in membrane) [sequence alignment: PMID 14611657]